3beta-androst-5-en-17-one 3-O-(beta-D-glucuronate) + 3'-phosphoadenylyl sulfate = 3beta-androst-5-en-17-one 3-O-(3-sulfo-beta-D-glucuronate) + adenosine 3',5'-bisphosphate + H(+)
Rhea reaction RHEA:68688

Left side:
- 3beta-androst-5-en-17-one 3-O-(beta-D-glucuronate) [dehydroepiandrosterone 3-O-(β-D-glucuronide)(1−)]: CHEBI:178105; formula C25H35O8, charge -1; SMILES C[C@]12CC[C@H](O[C@@H]3O[C@H](C(=O)[O-])[C@@H](O)[C@H](O)[C@H]3O)CC1=CC[C@@H]1[C@@H]2CC[C@]2(C)C(=O)CC[C@@H]12
- 3'-phosphoadenylyl sulfate [3'-phosphonato-5'-adenylyl sulfate(4−)]: CHEBI:58339; formula C10H11N5O13P2S, charge -4; SMILES Nc1ncnc2c1ncn2[C@@H]1O[C@H](COP(=O)([O-])OS(=O)(=O)[O-])[C@@H](OP(=O)([O-])[O-])[C@H]1O
Right side:
- 3beta-androst-5-en-17-one 3-O-(3-sulfo-beta-D-glucuronate) [dehydroepiandrosterone 3-O-(3-sulfo-β-D-glucuronide)(2−)]: CHEBI:178106; formula C25H34O11S, charge -2; SMILES C[C@]12CC[C@H](O[C@@H]3O[C@H](C(=O)[O-])[C@@H](O)[C@H](OS(=O)(=O)[O-])[C@H]3O)CC1=CC[C@@H]1[C@@H]2CC[C@]2(C)C(=O)CC[C@@H]12
- adenosine 3',5'-bisphosphate [adenosine 3',5'-bismonophosphate(4−)]: CHEBI:58343; formula C10H11N5O10P2, charge -4; SMILES Nc1ncnc2c1ncn2[C@@H]1O[C@H](COP(=O)([O-])[O-])[C@@H](OP(=O)([O-])[O-])[C@H]1O
- H(+) [hydron]: CHEBI:15378; formula H, charge 1; SMILES [H+]
Reaction SMILES (left to right): [H][C@@]12CC=C3C[C@@H](O[C@@H]4O[C@H](C(=O)[O-])[C@@H](O)[C@H](O)[C@H]4O)CC[C@]3(C)[C@@]1([H])CC[C@]1(C)C(=O)CC[C@@]21[H].NC1=NC=NC2=C1N=CN2[C@@H]1O[C@H](COP(=O)([O-])OS(=O)(=O)[O-])[C@@H](OP(=O)([O-])[O-])[C@H]1O>>[H][C@@]12CC=C3C[C@@H](O[C@@H]4O[C@H](C(=O)[O-])[C@@H](O)[C@H](OS(=O)(=O)[O-])[C@H]4O)CC[C@]3(C)[C@@]1([H])CC[C@]1(C)C(=O)CC[C@@]21[H].NC1=NC=NC2=C1N=CN2[C@@H]1O[C@H](COP(=O)([O-])[O-])[C@@H](OP(=O)([O-])[O-])[C@H]1O.[H+]
Status: approved, chemically balanced.

Enzymes curated in Swiss-Prot (4 proteins, 4 organisms):
- Homo sapiens (Human): CHST10, Carbohydrate sulfotransferase 10 (O43529; physiological direction left-to-right; experimental; PMID:23269668)
- Mus musculus (Mouse): Chst10, Carbohydrate sulfotransferase 10 (Q6PGK7; physiological direction left-to-right; by similarity)
- Pongo abelii (Sumatran orangutan) (Pongo pygmaeus abelii): CHST10, Carbohydrate sulfotransferase 10 (Q5RBZ6; physiological direction left-to-right; by similarity)
- Rattus norvegicus (Rat): Chst10, Carbohydrate sulfotransferase 10 (O54702; physiological direction left-to-right; by similarity)

Literature: PMID:23269668
